Organism: Cenarchaeum symbiosum (strain A)

Sub-pathway: AMP from adenine
Step 1 of 1: Adenine phosphoribosyltransferase, gene apt (CENSYa_0792), UniProt A0RVQ8, EC 2.4.2.7
  AMP + diphosphate = 5-phospho-alpha-D-ribose 1-diphosphate + adenine [RHEA:16609]
  Location: Cytoplasm
  Evidence for the pathway: by sequence model

Pathway: AMP biosynthesis via salvage pathway (purine metabolism) in Cenarchaeum symbiosum (strain A).
